# Olvanil (USAN)
KEGG drug D05249

Properties
  Formula: C26H43NO3
  Exact mass: 417.3243
  Mol weight: 417.62

Efficacy
  Analgesic, Transient receptor potential (TRP) channel agonist

Targets
  TRPV1

Pathways of the targets
  Neuroactive ligand-receptor interaction (hsa04080)

Classification
  Target-based classification of drugs > Ion channels > Voltage-gated ion channels > Transient receptor potential channels > TRPV1

Cross-references
  CAS: 58493-49-5
  PubChem: 47206965
  ChEBI: 177616
  LigandBox: D05249
  J-GLOBAL: J33.122H
